A KEGG ortholog group

Functional classification
  KEGG Orthology (KO) > Brite Hierarchies > Protein families: genetic information processing > Ribosome biogenesis
  Enzymes > 2. Transferases > 2.1  Transferring one-carbon groups > 2.1.1  Methyltransferases > 2.1.1.310  this ortholog
  Ribosome biogenesis > Eukaryotic type > Pre-60S particles > Other pre-60S particles

The ortholog described above: 25S rRNA (cytosine2870-C5)-methyltransferase
KEGG ortholog K14835
Symbol: NOP2
EC: 2.1.1.310

Genes in model organisms
  Homo sapiens (human): NOP2
  Mus musculus (house mouse): Nop2
  Drosophila melanogaster (fruit fly): CG8545
  Caenorhabditis elegans (nematode): nsun-1
  Saccharomyces cerevisiae (budding yeast): NOP2
  Arabidopsis thaliana (thale cress): AT4G17590, AT4G26600, OLI2
  Rattus norvegicus (rat): Nop2
  Danio rerio (zebrafish): nop2
  Schizosaccharomyces pombe (fission yeast): nop2
  Oryza sativa japonica (Japanese rice): 4330579, 4347787

Cross-references
  COG: COG0144

References
  King M et al. A conserved motif in the yeast nucleolar protein Nop2p contains an essential cysteine residue. Biochem J 337 ( Pt 1):29-35 (1999) PMID:9854021
  Sharma S et al. Yeast Nop2 and Rcm1 methylate C2870 and C2278 of the 25S rRNA, respectively. Nucleic Acids Res 41:9062-76 (2013) doi:10.1093/nar/gkt679
